One subsystem of Koduru2022 - Leuconostoc mesenteroides subsp. mesenteroides ATCC 8293 (BioModels MODEL2311240001), a genome-scale metabolic model of Leuconostoc mesenteroides subsp. mesenteroides ATCC 8293: 13 reactions and 12 genes.

- N2-Acetyl-L-ornithine + 2-Oxoglutarate ⇌ N-Acetyl-L-glutamate 5-semialdehyde + L-Glutamate in the cytoplasm. acetylornithine transaminase (EC 2.6.1.11), encoded by LEUM_RS00290.
- N-Acetyl-L-glutamate 5-semialdehyde + Nicotinamide adenine dinucleotide phosphate + Phosphate ⇌ N-Acetyl-L-glutamyl 5-phosphate + Proton + Nicotinamide adenine dinucleotide phosphate - reduced in the cytoplasm. N-acetyl-g-glutamyl-phosphate reductase (EC 1.2.1.38), encoded by argC [LEUM_RS00305].
- Acetyl-CoA + L-Glutamate → N-Acetyl-L-glutamate + Coenzyme A + Proton in the cytoplasm. N-acetylglutamate synthase (EC 2.3.1.1), encoded by argJ [LEUM_RS00300].
- N-Acetyl-L-glutamate + Adenosine triphosphate → N-Acetyl-L-glutamyl 5-phosphate + Adenosine diphosphate in the cytoplasm. acetylglutamate kinase (EC 2.7.2.8), encoded by argB [LEUM_RS00295].
- N2-Acetyl-L-ornithine + L-Glutamate → N-Acetyl-L-glutamate + L-Ornithine in the cytoplasm. N2-Acetyl-L-ornithine:L-glutamate N-acetyltransferase (EC 2.3.1.35), encoded by argJ [LEUM_RS00300].
- Adenosine triphosphate + L-Glutamate → Adenosine diphosphate + L-Glutamate 5-phosphate in the cytoplasm. glutamate 5-kinase (EC 2.7.2.11), encoded by proB [LEUM_RS01420].
- L-Glutamate 5-phosphate + Proton + Nicotinamide adenine dinucleotide phosphate - reduced → L-Glutamate 5-semialdehyde + Nicotinamide adenine dinucleotide phosphate + Phosphate in the cytoplasm. glutamate-5-semialdehyde dehydrogenase (EC 1.2.1.41), encoded by LEUM_RS01425.
- L-Glutamate 5-semialdehyde → 1-Pyrroline-5-carboxylate + Water + Proton in the cytoplasm. Spontaneous reaction, no gene assigned.
- 1-Pyrroline-5-carboxylate + 2 Proton + Nicotinamide adenine dinucleotide - reduced → Nicotinamide adenine dinucleotide + L-Proline in the cytoplasm. L-Proline:NAD+ 5-oxidoreductase (EC 1.5.1.2), encoded by proC [LEUM_RS09075].
- Urea-1-carboxylate + Water + 3 Proton → 2 Carbon dioxide + 2 Ammonium in the cytoplasm. urea-1-carboxylate amidohydrolase (EC 3.5.1.54), encoded by pxpB [LEUM_RS04825] and LEUM_RS04830.
- N(omega)-(L-Arginino)succinate → L-Arginine + Fumarate in the cytoplasm. argininosuccinate lyase (EC 4.3.2.1), encoded by argH [LEUM_RS07125].
- L-Arginine + Water → L-Citrulline + Ammonium in the cytoplasm. L-Arginine deiminase (EC 3.5.3.6), encoded by LEUM_RS04000.
- N2-Acetyl-L-ornithine + Carbamoyl phosphate → N-acetylcitrulline + Diphosphate in the cytoplasm. carbamoyl phosphate N2 acetyl L ornithine carbamoyltransferase (EC 2.1.3.9), encoded by LEUM_RS05705.

Subsystem: Arginine and proline metabolism